Pathway figure: Chronic cholesterol depletion increases F-actin levels and induces cytoskeletal reorganization via a dual mechanism
Paper: Chronic cholesterol depletion increases F-actin levels and induces cytoskeletal reorganization via a dual mechanism. Parijat Sarkar, et al. J Lipid Res. 2022 May;63(5):100206. PMC9096963, F8

Caption: Dual mechanism of regulation of cellular actin polymerization through the cholesterol biosynthetic pathway. A significant increase in F-actin content associated with reduction in membrane cholesterol was observed under chronic cholesterol depleted conditions. Cholesterol depletion utilizing lovastatin (a proximal inhibitor of the cholesterol biosynthesis pathway) and AY 9944 (a distal inhibitor of the cholesterol biosynthesis pathway) suggested specific contributions of protein prenylation (pathway I) and PI(4,5)P2 (pathway II) underlying the altered F-actin dynamics. Whereas protein prenylation is an important post-translational modification of a variety of small GTPase proteins that are key regulators of the actin cytoskeleton, PI(4,5)P2 is a phospholipid that mediates the crosstalk between the plasma membrane and cytoskeleton network via binding to cytoskeletal proteins and actin nucleators. Lovastatin is a specific metabolic inhibitor of HMG-CoA reductase (HMGR), the rate-limiting enzyme upstream of isoprenoid intermediates in the cholesterol biosynthesis pathway. On the other hand, AY 9944 is a specific metabolic inhibitor of 7-dehydrocholesterol reductase (7-DHCR), the last enzyme in the Kandutsch-Russell pathway of cholesterol biosynthesis, that catalyzes the conversion of 7-dehydrocholesterol (7-DHC) to cholesterol. The two-way color scheme (inhibition [gray] and operational [blue]) is suggestive of modulation of specific steps upon lovastatin (right half of the pathway) and AY 9944 (left half of the pathway). The dotted arrows represent multiple biosynthesis steps. See text for more details.
